Slc35b4 (MGI:MGI:1931249)
GO-CAM causal activity model. Organism: Mus musculus.

Annotated activities:
- Slc35b4 acts causally upstream of or within regulation of gluconeogenesis [mutant phenotype: PMID 21507882]